Candidate Homo sapiens genes, from OCR of the figure and alias matching: TMPRSS2, ACE2, TLR3, TLR7, MAVS

Caption: SARS-CoV-2 Replication and Interaction with Host Cells(A) Simplified schematic of the viral replication cycle. The virus enters the cell through binding of the ACE2 receptor and is internalized. Inside of the cell, viral RNA is produced, and structural and non-structural proteins are translated. New virions are assembled and released from the cell, resulting in cell lysis.(B) Interferon pathway activation by SARS-CoV-2. Innate immune sensors recognize the virus, and transcription of interferon is turned on, leading to the production of interferon-stimulated genes. Stem-cell-derived models in which this has been detected are highlighted in the box.(C) Disruption of cellular processes by SARS-CoV-2 and cell death. Through the hijacking of host cell proteins and pathways, SARS-CoV-2 can disrupt the essential functions of cells. Stem-cell-derived models in which this has been detected are highlighted in the box.(D) Viral production. When cells are productively infected, SARS-CoV-2 virions are released at the end of the viral life cycle, causing cell lysis and death. Stem-cell-derived models in which this has been detected are highlighted in the box.
Paper: Modeling Multi-organ Infection by SARS-CoV-2 Using Stem Cell Technology. Camille R. Simoneau, et al. Cell Stem Cell. 2020 Dec 3;27(6):859-868. PMC7713543, F2
Pathway figure: SARS-CoV-2 Replication and Interaction with Host Cells(A) Simplified schematic of the viral replication cycle
